A biochemical reaction

## Equation
Nucleoside 5'-phosphate + Deoxynucleoside <=> Nucleoside + Deoxynucleoside 5'-phosphate

## Compounds
* Deoxynucleoside 5'-phosphate (C00676, C5H10O6PR)
* Nucleoside (C00801, C5H9O4R)
* Nucleoside 5'-phosphate (C01117, C5H10O7PR)
* Deoxynucleoside (C02269, C5H9O3R)

## Substrate-product pairs
* Deoxynucleoside 5'-phosphate / Deoxynucleoside (RC00017)
* Nucleoside / Nucleoside 5'-phosphate (RC00017)

The reaction described above: nucleotide:nucleoside 5'-phosphotransferase
KEGG reaction R02934

## Enzymes
* nucleoside phosphotransferase (EC 2.7.1.77)
